Muscle glycogen storage disease
KEGG disease H01762
Category: Inherited metabolic disorder

Glycogen storage diseases (GSD) are inherited metabolic disorders of glycogen metabolism. They are divided into types 0 to XV, according to enzyme or transporter deficiency and organ distribution. Disorders of glycogen degradation may affect primarily the liver, the muscle, or both. GSD has been known to mainly be a liver disease with the exception of Pompe (GSD II), McArdle (GSD V), or Tarui (GSD VII) diseases. Recently, however, various muscular disorders involving different types of muscles have been described to be caused by defective glycogen metabolism. In the Muscle GSDs, the consequence of a block in skeletal muscle glycogenolysis, or in the glycolysis, is an impairment of muscular performance, owing to an increase in glycogen storage that disrupts contractile function and/or a reduced substrate turnover, which inhibits skeletal muscle ATP production.

[Genes]
  (GSD II) GAA (alpha glucosidase)
  (GSD III) AGL (amylo-alpha-1,6-glucosidase and 4-alpha-glucanotransferase)
  (GSD IV) GBE1 (1,4-alpha-glucan branching enzyme 1)
  (GSD V) PYGM (glycogen phosphorylase, muscle associated)
  (GSD VII) PFKM (phosphofructokinase, muscle)
  (GSD IXd) PHKA1 (phosphorylase kinase regulatory subunit alpha 1)
  (GSD X) PGAM2 (phosphoglycerate mutase 2)
  (GSD XI) LDHA (lactate dehydrogenase A)
  (GSD XII) ALDOA (aldolase, fructose-bisphosphate A)
  (GSD XIII) ENO3 (enolase 3)
  (GSD XIV) PGM1 (phosphoglucomutase 1)
  (GSD XV) GYG1 (glycogenin 1)
  (GSB 0) GYS1 (glycogen synthase 1)

[Pathways]
  Glycolysis / Gluconeogenesis (hsa00010)
  Starch and sucrose metabolism (hsa00500)
  Glucagon signaling pathway (hsa04922)
  HIF-1 signaling pathway (hsa04066)

[Subgroups]
  Pompe disease (GSD type II)
  Cori disease, Forbes disease (GSD type III)
  Andersen disease (GSD type IV)
  McArdle disease (GSD type V)
  Tarui disease (GSD type VII)
  Phosphorylase kinase deficiency (GSD type IXd)
  GSD type X
  GSD type XI
  GSD type XII
  GSD type XIII
  GSD type XIV
  GSD type XV
  GSD type 0b

[Classification]
  Human diseases in ICD-11 classification > 05 Endocrine, nutritional or metabolic diseases > Metabolic disorders > Inborn errors of metabolism > 5C51  Inborn errors of carbohydrate metabolism

[Comment]
  See also H00069 Glycogen storage diseases (GSD).

[Cross-references]
  ICD-11: 5C51.3
  MeSH: D006008

[References]
  Ozen H. Glycogen storage diseases: new perspectives. World J Gastroenterol 13:2541-53 (2007) doi:10.3748/wjg.v13.i18.2541
  Shin YS. Glycogen storage disease: clinical, biochemical, and molecular heterogeneity. Semin Pediatr Neurol 13:115-20 (2006) doi:10.1016/j.spen.2006.06.007
  Preisler N et al. Exercise in muscle glycogen storage diseases. J Inherit Metab Dis 38:551-63 (2015) doi:10.1007/s10545-014-9771-y
